Organism: Homo sapiens
Source: UniProt tissue, tissue

Members (4):
CD163, PLK5, RACK1, SIGLEC11

Category: Kupffer cells